Jerby2010_Liver_Metabolism (BioModels MODEL1009150002): Glyoxylate and Dicarboxylate Metabolism
Organism: an unnamed organism
9 reactions and 31 genes.

- H+ + Hydroxypyruvate + NADPH -> (R)-Glycerate + NADP+ in the cytoplasm. Hydroxypyruvate reductase (NADPH) (EC 1.1.1, 1.1.1.79, 1.1.1.81), encoded by 9380.1.
- ATP + (R)-Glycerate -> D-Glycerate 2-phosphate + ADP + H+ in the cytoplasm. glycerate kinase (EC 2.7.1.165, 2.7.1.31), no gene assigned.
- Glycolate + O2 -> Glyoxylate + Hydrogen peroxide in the peroxisome. Glycolate oxidase, peroxisome (EC 1.1.3.15), encoded by (51179.1) or (54363.1) or (51179.2).
- Glyoxylate + H2O + O2 -> Hydrogen peroxide + H+ + Oxalate in the peroxisome. glyoxylate oxidase, peroxisomal (EC 1.2.3.5), encoded by (54363.1) or (51179.2) or (51179.1).
- Glyoxylate + H+ + NADPH -> Glycolate + NADP+ in the cytoplasm. Glycolate dehydrogenase (NADP) (EC 1.1.1.79), encoded by 9380.1.
- Glyoxylate + H2O + NAD+ -> 2 H+ + NADH + Oxalate in the cytoplasm. glyoxylate oxidase, encoded by (3939.1) or (55293.1) or (3945.1 and 3939.1) or (197257.1) or (92483.1) or (3945.1) or (160287.1) or (3948.1) or (197257.2) or (3948.2).
- ATP + D-Xylulose -> ADP + H+ + D-Xylulose 1-phosphate in the cytoplasm. ketohexokinase (D-xylulose), encoded by (3795.1) or (3795.2).
- D-Xylulose 1-phosphate <-> Dihydroxyacetone phosphate + Glycolaldehyde in the cytoplasm. D-Fructose 1-phosphate D-glyceraldehyde-3-phosphate-lyase (EC 4.1.2.19), encoded by (226.2) or (229.1) or (226.3) or (230.1) or (226.1).
- Glycolaldehyde + H2O + NAD+ -> Glycolate + 2 H+ + NADH in the cytoplasm. Glycolaldehyde dehydrogenase (EC 1.2.1.21), encoded by (218.1) or (223.1) or (8854.2) or (224.1) or (222.1) or (8854.1) or (221.1) or (216.1) or (8854.3) or (501.1) or (220.1).

Genes: 9380.1, 54363.1, 51179.2, 51179.1, 226.2, 229.1, 226.3, 230.1, 226.1, 218.1, 223.1, 8854.2, 224.1, 222.1, 8854.1, 221.1, 216.1, 8854.3, 501.1, 220.1, 3939.1, 55293.1, 3945.1, 197257.1, 92483.1, 160287.1, 3948.1, 197257.2, 3948.2, 3795.1, 3795.2